adenosylcobalamin salvage from cobalamin

Organism: Mus musculus
Source: MouseCyc (gene list; steps from MetaCyc)

Reactions in order:
1. 2 cob(I)alamin + an [oxidized flavoprotein] + 2 H+ => 2 cob(II)alamin + a [reduced flavoprotein] (RXN-19341; spontaneous)
2. cob(II)alamin + a [corrinoid adenosyltransferase] => cob(II)alamin-[corrinoid adenosyltranferase] (RXN-19340)
3. 2 cob(II)alamin-[corrinoid adenosyltranferase] + a [reduced flavoprotein] => 2 cob(I)alamin-[corrinoid adenosyltranferase] + an [oxidized flavoprotein] + 2 H+ (RXN-19334; spontaneous)
4. cob(I)alamin-[corrinoid adenosyltranferase] + ATP + H+ => adenosylcob(III)alamin-[corrinoid adenosyltranferase] + triphosphate (EC 2.5.1.17; COBALADENOSYLTRANS-RXN)
5. adenosylcob(III)alamin-[corrinoid adenosyltranferase] => adenosylcobalamin + a [corrinoid adenosyltransferase] (RXN-19366)

Genes (1): Mmab

Identifier: PWY-6268
Synonyms: vitamin B12 biosynthesis
Pathway class: Cobinamide Salvage
Expected taxonomic range: Archaea; Bacteria
